SNAPC1 (small nuclear RNA activating complex, polypeptide 1, 43kDa)
Signalling relations curated in SPIKE. Organism: Homo sapiens.

- Member of: SNAPc (complex)
- Interacts with: SNAPC3 (IP) [PMID 16189514]; RB1 (IP) [PMID 16189514]